Organism: Homo sapiens

Regulation collected from pathway and interaction resources:
- E2F4 (Transcription factor E2F4) regulates transcription of [this gene product] [HTRIdb; PMID 17531812]

Intercellular roles and location: intracellular

Target: EFCAB3
Identifier: Q8N7B9
Protein name: EF-hand calcium-binding domain-containing protein 3